OGN: pathway-derived functional interactions
Reactome functional interaction network. Organism: Homo sapiens.

OGN is acted on by [catalysis] B3GNT2, B3GNT3, B3GNT4, B3GNT7, B4GALT1, B4GALT2, B4GALT3, B4GALT4, B4GALT5, B4GALT6, B4GAT1, CHST1, CHST2, CHST5, CHST6, ST3GAL1, ST3GAL2, ST3GAL3, ST3GAL4, ST3GAL6.